Reaction: 3'-Phosphoadenylyl sulfate + 3-Nitrophenol <-> Adenosine 3',5'-bisphosphate + m-Nitrophenyl sulfate (SABIO-RK)
MetaNetX Reaction: MNXR133718

Homo sapiens: aryl sulfotransferase (EC 2.8.2.1), SULT1A1 (P50225). Source: Analysis of the substrate specificity of human Sulfotransferases SULT1A1 and SULT1A3: Site-directed mutagenesis and kinetic studies (PMID 10441143).
  - 3'-Phosphoadenylyl sulfate + 3-Nitrophenol => Adenosine 3',5'-bisphosphate + m-Nitrophenyl sulfate; rate law Michaelis-Menten; recombinant; pH 7, 37 °C; concentration(3-Nitrophenol) 1e-07 to 0.002 M, Vmax 6.067e-06 ± 1.383e-06 mol s^-1 g^-1, concentration(3'-Phosphoadenylyl sulfate) 5e-08 to 8e-06 M, Km(3-Nitrophenol) 7e-07 ± 3e-07 M, Vmax/Km(3-Nitrophenol) 8.667 l g^-1 s^-1
  - 3-Nitrophenol + 3'-Phosphoadenylyl sulfate => m-Nitrophenyl sulfate + Adenosine 3',5'-bisphosphate
Homo sapiens: amine sulfotransferase (EC 2.8.2.3), SULT1A3 (P0DMM9). Source: Analysis of the substrate specificity of human Sulfotransferases SULT1A1 and SULT1A3: Site-directed mutagenesis and kinetic studies (PMID 10441143).
  - 3-Nitrophenol + 3'-Phosphoadenylyl sulfate => m-Nitrophenyl sulfate + Adenosine 3',5'-bisphosphate; rate law Michaelis-Menten; recombinant; pH 7, 37 °C; Km(3-Nitrophenol) 0.000697 ± 2.1e-05 M, Vmax 1.025e-05 ± 1.333e-07 mol s^-1 g^-1, Vmax/Km(3-Nitrophenol) 0.015 l g^-1 s^-1, concentration(3-Nitrophenol) 1e-07 to 0.002 M, concentration(3'-Phosphoadenylyl sulfate) 5e-08 to 8e-06 M
  - 3'-Phosphoadenylyl sulfate + 3-Nitrophenol => m-Nitrophenyl sulfate + Adenosine 3',5'-bisphosphate